acyl-CoA delta-9-desaturase, DesB acyl-CoA delta-9-desaturase, DesB (desB, PA4888); also called desB

Organism: Pseudomonas aeruginosa PAO1
Location: Unknown
General function: lipid metabolic process